Reaction catalysed:
- benzaldehyde + NAD(+) + H2O = benzoate + NADH + 2 H(+)
Rhea reactions: benzaldehyde + NAD(+) + H2O = benzoate + NADH + 2 H(+) (RHEA:11840)
Pathways recorded on its proteins:
- Cofactor metabolism; retinol metabolism (10)
- Alcohol metabolism; ethanol degradation; acetate from ethanol (9)
- Aromatic compound metabolism (1)
- Aromatic compound metabolism; (R)-mandelate degradation; benzoate from (R)-mandelate (1)

Swiss-Prot proteins (30 in 16 organisms):
- Acinetobacter guillouiae (Acinetobacter genomosp. 11): P46365, P46366
- Antirrhinum majus (Garden snapdragon): BALDH (C7A2A0)
- Bacillus subtilis (strain 168): yfmT (O06478)
- Bos taurus (Bovine): ALDH1A1 (P48644), ALDH1B1 (P52476), ALDH3A1 (P30907), ALDH3B1 (Q1JPA0)
- Canis lupus familiaris (Dog) (Canis familiaris): ALDH3A1 (A3RF36)
- Equus caballus (Horse): ALDH1A1 (P15437)
- Gallus gallus (Chicken): ALDH1A1 (P27463)
- Homo sapiens (Human): ALDH1A1 (P00352), ALDH1B1 (P30837), ALDH3A1 (P30838), ALDH3B1 (P43353)
- Macaca fascicularis (Crab-eating macaque) (Cynomolgus monkey): ALDH1A1 (Q8HYE4)
- Mesocricetus auratus (Golden hamster): ALDH1A1 (P86886)
- Mus musculus (Mouse): Aldh1a1 (P24549), Aldh1b1 (Q9CZS1), Aldh3a1 (P47739), Aldh3b1 (Q80VQ0)
- Oryctolagus cuniculus (Rabbit): ALDH1A1 (Q8MI17)
- Ovis aries (Sheep): ALDH1A1 (P51977)
- Pongo abelii (Sumatran orangutan) (Pongo pygmaeus abelii): ALDH1B1 (Q5R6B5)
- Pseudomonas putida (Arthrobacter siderocapsulatus): mdlD (Q84DC3), xylC (P43503)
- Rattus norvegicus (Rat): Aldh1a1 (P51647), Aldh1b1 (Q66HF8), Aldh3a1 (P11883), Aldh3b1 (Q5XI42)

This is EC 1.2.1.28, benzaldehyde dehydrogenase (NAD(+)).
Class: Oxidoreductases (EC 1.-.-.-) > Acting on the aldehyde or oxo group of donors (EC 1.2.-.-) > With NAD(+) or NADP(+) as acceptor (EC 1.2.1.-)
